ATP:UDP-N-acetyl-D-glucosamine 3'-phosphotransferase
KEGG reaction R09946

Equation:
ATP + UDP-N-acetyl-alpha-D-glucosamine <=> ADP + UDP-N-acetyl-alpha-D-glucosamine 3'-phosphate

Compounds:
* ATP (C00002, C10H16N5O13P3)
* ADP (C00008, C10H15N5O10P2)
* UDP-N-acetyl-alpha-D-glucosamine (C00043, C17H27N3O17P2)
* UDP-N-acetyl-alpha-D-glucosamine 3'-phosphate (C20245, C17H28N3O20P3)

Substrate-product pairs:
* ATP / ADP (RC00002)
* UDP-N-acetyl-alpha-D-glucosamine / UDP-N-acetyl-alpha-D-glucosamine 3'-phosphate (RC00078)

Enzymes:
* UDP-N-acetylglucosamine kinase (EC 2.7.1.176)

Cross-references:
* RHEA: 32674
